Proposed metabolic pathway of homocarnitine acylation
Mammalian hydroxylation of microbiome-derived obesogen, delta-valerobetaine, to homocarnitine, a 5-carbon carnitine analog. Jaclyn Weinberg, et al. J Biol Chem. 2025 Jan;301(1). PMC11773067, F9

Proposed metabolic pathway of homocarnitine acylation. The present research shows that homocarnitine is acylated to form palmitoyl-homocarnitine, with pharmacologic evidence that this is catalyzed by carnitine palmitoyl transferase-1 (CPT1). CPT1 is an enzyme that exists in different tissue-specific forms and catalyzes fatty acyl-carnitine formation from acyl-CoA’s and carnitine (4, 82). Carnitine-acylcarnitine translocase (CACT) (83, 84) transports free and acylated-carnitines into the mitochondrial matrix where CPT2 (50) replaces the carnitine on a fatty acyl chain with a CoA to prepare for β-oxidation. Similarly, the present research shows existence of acetyl-homocarnitine likely indicating that homocarnitine and/or palmitoyl-homocarnitine can enter the mitochondria via CACT. The final product of β-oxidation is acetyl-CoA which can be converted to acetyl-carnitine or acetyl-homocarnitine by carnitine acetyltransferase (CAT or CrAT) (52). Created with BioRender.com. OM, outer mitochondrial membrane; IM,: inner mitochondrial membrane

Automatic matches of the figure's words to Homo sapiens gene names (unchecked): CPT1A, CPT2, CHPT1, SLC25A20, CAT, CRAT, GLYAT
